HPS1 (Homo sapiens): relations recorded in Comparative Toxicogenomics Database
Pathway Commons computed the links between genes from records about chemicals. Many just mean that two genes share a chemical or a treatment in the cited papers.

HPS1 has its expression controlled by INS [PMID 28628672]; NOG [PMID 27188386].
HPS1 is affected by 3-isobutyl-1-methyl-7H-xanthine [PMID 28628672]; 5-aza-2'-deoxycytidine [PMID 17145863]; Aflatoxin B2 alpha [PMID 30157460]; CGP 52608 [PMID 28238834]; N(alpha)-methyl-L-tryptophan [PMID 31054353]; acrylamide [PMID 28959563, 32763439]; aflatoxin B1 [PMID 30157460]; aristolochic acid A [PMID 33212167]; benzo[a]pyrene [PMID 27901495, 30157460]; bisphenol A [PMID 28628672]; cyclosporin A [PMID 20106945]; dexamethasone [PMID 28628672]; diethylstilbestrol [PMID 36621641]; diuron [PMID 35967413]; dorsomorphin [PMID 27188386]; doxorubicin [PMID 29803840]; entinostat [PMID 26272509, 27188386]; indometacin [PMID 28628672]; methyl methanesulfonate [PMID 23649840]; nickel atom [PMID 24768652, 25583101]; ozone [PMID 35430440]; panobinostat [PMID 26272509, 27188386]; phenylmercury acetate [PMID 26272509, 27188386]; tert-butyl hydroperoxide [PMID 15336504]; testosterone enanthate [PMID 17440010].
HPS1 is affected by valproic acid [PMID 24935251, 26272509, 27188386, 29154799].
HPS1 is in a complex with RORA.